# dtrR regulon

Organism: Bacillus subtilis 168
Source: SubtiWiki

transcription factor (MarR family)

Repressed targets (2):
Operon dtrR-tyrZ
  - dtrR (BSU_38450), transcription factor (MarR family)
  - tyrZ (BSU_38460), tyrosyl-tRNA synthetase (minor)

Function: resistance to D-Tyr
Locus: BSU_38450
